Relations of Homo sapiens SH3BGRL2 in Comparative Toxicogenomics Database, through Pathway Commons
Pathway Commons computed the links between genes from records about chemicals. Many just mean that two genes share a chemical or a treatment in the cited papers.

SH3BGRL2 is affected by 2,2',4,4'-Tetrabromodiphenyl ether [PMID 37385330]; 2,3,7,8-tetrachlorodibenzodioxine [PMID 19684285]; 2-methylcholine [PMID 21179406]; 2-palmitoylglycerol [PMID 37199045]; CGP 52608 [PMID 28238834]; Lactic Acid [PMID 30851411]; N(alpha)-methyl-L-tryptophan [PMID 31054353]; aflatoxin B1 [PMID 27153756, 30157460]; benzene [PMID 19162166]; benzo[a]pyrene [PMID 21839799, 27901495, 32234424]; benzoates [PMID 29472718]; cadmium atom [PMID 35301059]; copper(II) sulfate [PMID 19549813]; cyclosporin A [PMID 20106945, 25562108]; diethylstilbestrol [PMID 36621641]; fenofibrate [PMID 25572481]; leflunomide [PMID 28988120]; methylarsonous acid [PMID 24625837]; nickel atom [PMID 23195993, 24768652, 25583101]; paracetamol [PMID 29067470]; perfluorononanoic acid [PMID 32588087]; perfluorooctane-1-sulfonic acid [PMID 36864359]; perfluorooctanoic acid [PMID 32588087, 36326898]; quercetin [PMID 21632981]; silicon dioxide [PMID 25895662].
SH3BGRL2 is affected by sodium arsenite [PMID 22714537, 29361514, 34032870]; valproic acid [PMID 23179753, 25979313, 29154799].
SH3BGRL2 is in a complex with RORA.